# ATP-dependent DNA helicase recQ (recQ, b3822, UniProt P15043)

Organism: Escherichia coli K-12 MG1655
EC: 5.6.2.4
Location: Cytoplasmic
General function: Replication, recombination and repair
Specific function: Involved in the recF recombination pathway; its gene expression is under the regulation of the SOS system. It is a DNA helicase

## Metabolites
Adenosine triphosphate; ADP; Inorganic phosphate; Water

## Gene Ontology
Component: cell part; intracellular
Function: adenyl nucleotide binding; adenyl ribonucleotide binding; ATP binding; ATP-dependent 3'-5' DNA helicase activity; ATP-dependent DNA helicase activity; ATP-dependent helicase activity; ATPase activity; ATPase activity, coupled; binding; catalytic activity; DNA helicase activity; helicase activity; hydrolase activity; hydrolase activity, acting on acid anhydrides; hydrolase activity, acting on acid anhydrides, in phosphorus-containing anhydrides; nucleic acid binding; nucleoside binding; nucleoside-triphosphatase activity; nucleotide binding; purine nucleoside binding; pyrophosphatase activity
Process: cell communication; cellular macromolecule metabolic process; cellular metabolic process; cellular process; cellular response to extracellular stimulus; DNA metabolic process; DNA recombination; DNA repair; DNA replication; macromolecule metabolic process; metabolic process; SOS response

## References
PMID 9278503, PMID 1379743, PMID 16738553, PMID 3027506, PMID 16397293, PMID 2164680